ASGR2
Organism: Homo sapiens
Protein name: Asialoglycoprotein receptor 2

Ligands in cell-cell communication lists:
- F8 (Coagulation factor VIII): listed by Baccin 2019 (via LIANA), CellTalkDB, Cellinker (via LIANA), ConnectomeDB2025, EMBRACE (via LIANA), LIANA consensus, LRdb, NicheNet v2, OmniPath ligrecextra, Ramilowski 2015, connectomeDB2020, iTALK; secreted ligand; literature supported; PMID 15946216, 34407556
- HP (Haptoglobin): listed by CellTalkDB, EMBRACE (via LIANA), LIANA consensus, LRdb, NicheNet v2, OmniPath ligrecextra, Ramilowski 2015, iTALK; putative; PMID 32196115
- ADIPOQ (Adiponectin): listed by CellPhoneDB (via LIANA), LIANA consensus
- HPR (Haptoglobin-related protein): listed by OmniPath ligrecextra